Steroid biosynthesis

ModelSEED model template for Gram-negative bacteria, version 7. Each reaction is followed by the functional roles that bring it into a model.

2 Farnesyldiphosphate => PPi + H+ + Presqualene diphosphate (rxn00498; conditional)
NADPH + Presqualene diphosphate => NADP + PPi + Supraene (rxn02062; conditional)
NADPH + O2 + H+ + Supraene => H2O + NADP + Squalene 2,3-oxide (rxn02063; conditional)
Squalene 2,3-oxide <=> Lanosterol (rxn02290; conditional)
NADPH + H+ + Lanosterol <=> NADP + 24,25-Dihydrolanosterol (rxn02618; conditional)
NADP + Cholesterol <=> NADPH + H+ + Desmosterol (rxn01063; conditional)
NAD + Cholesterol <=> NADH + H+ + Provitamin D3 (rxn01058; conditional)
NADP + Cholesterol <=> NADPH + H+ + Provitamin D3 (rxn01062; conditional)
NADPH + O2 + H+ + Calcidiol => H2O + NADP + Calcitriol (rxn02578; conditional)
Cycloeucalenol <=> Obtusifoliol (rxn02677; conditional)
3 NADPH + 3 O2 + 2 H+ + Obtusifoliol => 4 H2O + 3 NADP + Formate + delta8,14 -Sterol (rxn03996; conditional)
NADPH + H+ + delta8,14 -Sterol <=> NADP + 4alpha-Methylfecosterol (rxn07314; conditional)
4alpha-Methylfecosterol <=> 24-Methylene lophenol (rxn07315; conditional)
S-Adenosyl-L-methionine + 24-Methylene lophenol <=> S-Adenosyl-homocysteine + H+ + 24-Ethylidene lophenol (rxn04028; conditional)
S-Adenosyl-L-methionine + Zymosterol <=> S-Adenosyl-homocysteine + H+ + Fecosterol (rxn03063; conditional)
NADP + Zymostenol <=> NADPH + H+ + Zymosterol (rxn03007; conditional)
Lathosterol <=> Zymostenol (rxn02407; conditional)
NADP + 14-Demethyllanosterol <=> NADPH + H+ + 4,4-Dimethyl-5alpha-cholesta-8,14,24-trien-3beta-ol (rxn03911; conditional)
NADP + Ergosterol <=> NADPH + H+ + 5,7,22,24(28)-Ergostatetraenol (rxn03913; conditional)
O2 + 2 H+ + Vitamin D3 + Reducedferredoxin => H2O + Calcidiol + Oxidizedferredoxin (rxn06424; conditional)
S-Adenosyl-L-methionine + Cycloartenol <=> S-Adenosyl-homocysteine + H+ + 24-Methylenecycloartanol (rxn07312; conditional)
NADPH + H+ + Isofucosterol <=> NADP + Sitosterol (rxn07319; conditional)
NADPH + H+ + 24-Methylenecholesterol <=> NADP + Campesterol (rxn07324; conditional)
Fecosterol <=> Episterol (rxn07328; gapfilling)
NADP + Episterol <=> NADPH + 5,7,24(28)-Ergostatrienol (rxn07336; conditional)
NADP + 5,7,24(28)-Ergostatrienol <=> NADPH + 2 H+ + 5,7,22,24(28)-Ergostatetraenol (rxn07337; gapfilling)
NADPH + H+ + 14-Demethyllanosterol <=> NADP + 4,4-Dimethyl-5alpha-cholesta-8-en-3beta-ol (rxn11681; conditional)
NADPH + H+ + 7-Dehydrodesmosterol <=> NADP + Provitamin D3 (rxn11682; conditional)
3 NADPH + 3 O2 + 2 H+ + 14-Demethyllanosterol => 4 H2O + 3 NADP + 4alpha-Methylzymosterol-4-carboxylate (rxn11683; conditional)
NADP + 4alpha-Methylzymosterol-4-carboxylate => NADPH + CO2 + 3-Keto-4-methylzymosterol (rxn07325; conditional)
NADPH + H+ + 3-Keto-4-methylzymosterol <=> NADP + 4-methylzymosterol (rxn14019; conditional)
Squalene 2,3-oxide <=> Cycloartenol (rxn02291; conditional)
NADH + O2 + H+ + Lathosterol => 2 H2O + NAD + Provitamin D3 (rxn02371; conditional)
Zymosterol <=> 5alpha-Cholesta-7,24-dien-3beta-ol (rxn03281; conditional)
NADP + Lathosterol <=> NADPH + H+ + 5alpha-Cholesta-7,24-dien-3beta-ol (rxn03973; conditional)
NADPH + O2 + H+ + Lathosterol => 2 H2O + NADP + Provitamin D3 (rxn04993; conditional)
3 NADPH + 3 O2 + 2 H+ + Lanosterol => 4 H2O + 3 NADP + Formate + 4,4-Dimethyl-5alpha-cholesta-8,14,24-trien-3beta-ol (rxn03912; conditional)
Cholesterol + Acyl-CoA => CoA + H+ + Cholesterol ester (rxn06002; conditional)